Non-canonical Wnt signaling pathways
Targeting Wnt/β-catenin signaling and its interplay with TGF-β and Notch signaling pathways for the treatment of chronic wounds. Dimakatso B. Gumede, et al. Cell Commun Signal. 2024;22(NA). PMC11046856, F2

Non-canonical Wnt signaling pathways. The non-canonical Wnt/PCP pathway is involved in cell polarity and microtubule reorganization. Binding of the Wnt ligand to the FZD receptor activates the Wnt/PCP pathway either by recruiting the LRP5/6 or tyrosine kinase Ror2 receptor. This activates the GTPase RAC1 which activates the c-Jun N-terminal kinase (JNK) which leads to activation of the JUN transcription factor for expression of genes involved in cell fate and polarity. The Wnt/Ca2+ activates phospholipase C (PLC) following binding of the Wnt ligand on the FZD/LRP5/6 receptor complex. Activation of PLC leads to the activation of inositol triphosphate (PIP3), which increases calcium (Ca2+) in the endoplasmic reticulum. Increased Ca2+ leads to binding interaction with calcium-calmodulin kinase II (CaMKII) and activation of the nuclear factor of activated T cells (NFAT) transcription factor for its nuclear translocation and transcriptional activation of target genes that are involved in the pro-inflammatory response

Possible Homo sapiens genes, matched automatically to the figure's text: ROR2, RAC1, JUN
